Reaction: 3 NADH + Cr(6+) = Cr(3+) + 3 NAD(+)
Not balanced or not checked.
Compounds:
- NADH (MNXM10; chebi:57945), C21H27N7O14P2, charge -2, SMILES NC(=O)C1=CN([C@@H]2O[C@H](COP(=O)([O-])OP(=O)([O-])OC[C@H]3O[C@@H](N4C=NC5=C4N=CN=C5N)[C@H](O)[C@@H]3O)[C@@H](O)[C@H]2O)C=CC1
- Cr(6+) (MNXM16698; chebi:33007), Cr, charge 6, SMILES [Cr+6]
- Cr(3+) (MNXM46641; chebi:49544), Cr, charge 3, SMILES [Cr+3]
- NAD(+) (MNXM8; chebi:57540), C21H26N7O14P2, charge -1, SMILES NC(=O)C1=CC=C[N+]([C@@H]2O[C@H](COP(=O)([O-])OP(=O)([O-])OC[C@H]3O[C@@H](N4C=NC5=C4N=CN=C5N)[C@H](O)[C@@H]3O)[C@@H](O)[C@H]2O)=C1

The same reaction in each source database:
- SABIO-RK: 3 NADH + H+ + Chromium(6+) = 3 NAD+ + Chromium(3+)
- SABIO-RK: 3 NADH + H+ + Cr(VI) = 3 NAD+ + Cr(III)

Names: dihydrolipoyl dehydrogenase
EC numbers: 1.16.1; 1.8.1.4 (dihydrolipoyl dehydrogenase)
Source identifiers: SABIO-RK 12182, SABIO-RK 12234
MetaNetX MNXR131138
